Dmbt1 (MGI:MGI:106210)
GO-CAM causal activity model. Organism: Mus musculus.

Annotated activities:
- Dmbt1 acts causally upstream of or within positive regulation of epithelial cell differentiation [direct assay: PMID 15452149]
- Dmbt1 acts causally upstream of or within response to bacterium [expression pattern: PMID 23012479]
- Dmbt1 acts causally upstream of or within blastocyst development (results in development of embryo) [mutant phenotype: PMID 15452149]
- Dmbt1 acts causally upstream of or within inner cell mass cell proliferation (occurs in embryo) [direct assay: PMID 15452149]
Other statements:
- Dmbt1 (located in extracellular matrix (part of early embryonic cell (metazoa); part of inner cell mass)) [direct assay: PMID 15452149]
- Dmbt1 (located in intracellular anatomical structure (part of inner cell mass; part of early embryonic cell (metazoa))) [direct assay: PMID 15452149]